MNXR106657: L-Tyrosine:Oxygen Oxidoreductase

Reaction: L-dopa + H2O = O2 + L-tyrosine
Not balanced or not checked.
EC numbers: 1.14.18.1 (tyrosinase)

The same reaction in each source database:
- BiGG HMR_6729 (L-Tyrosine:Oxygen Oxidoreductase): H2O H2O + 3,4-Dihydroxy-L-phenylalanine = 2 H+ + O2 O2 + L-Tyrosine
- KEGG R00731 (L-tyrosine:oxygen oxidoreductase): L-Tyrosine + Oxygen <=> 3,4-Dihydroxy-L-phenylalanine + H2O
- SABIO-RK 1094: L-Tyrosine + O2 = H2O + L-Dopa
- ModelSEED rxn00524 (L-Tyrosine:oxygen oxidoreductase; R00731): O2 + 2 H+ + L-Tyrosine = H2O + L-Dopa
- VMH HMR_6729: O2 + 2 h + L-tyrosine => Water + L-dopa
